D-glucuronate (Homo sapiens): relations recorded in Recon X
Pathway Commons derived these pairs by rule from the database's reactions. Any PMIDs belong to those reactions, and may not test the pair.

D-glucuronate is produced from 3-(4-deoxy-beta-D-gluc-4-enosyluronic acid)-N-acetyl-D-glucosamine [PMID 3468507, 3924735, 3987656]; D-glucuronate 1-phosphate; D-glucurono-6,3-lactone [PMID 13587494]; L-gulonate [PMID 1748675, 9296457]; UDP-alpha-D-glucuronate(3-) [PMID 9296457, 11950779, 18294823, 19794410, 22555810, 23580084 and 1 more]; hyaluronic acid [PMID 3468507, 3924735, 3987656]; myo-inositol [PMID 15504367, 18364358].
D-glucuronate is used to produce D-glucurono-6,3-lactone [PMID 13587494]; L-gulonate [PMID 1748675, 7669785, 9296457].